Relations of Homo sapiens EPX in Comparative Toxicogenomics Database, through Pathway Commons

EPX controls consumption of isoniazide [PMID 30922765].
EPX is affected by (+)-catechin [PMID 24763279]; Arsenic Trioxide [PMID 15070760, 15761015]; all-trans-retinoic acid [PMID 15498508, 33167477]; aristolochic acid A [PMID 33212167]; benzo[a]pyrene [PMID 27901495]; butyric acid [PMID 14769150]; cerium trichloride [PMID 28954213]; cisplatin [PMID 27594783]; fonofos [PMID 22847954]; hydroquinone O-beta-D-glucopyranoside [PMID 17103032]; paracetamol [PMID 26690555]; parathion [PMID 22847954]; permethrin [PMID 37047231]; tamibarotene [PMID 15498508]; terbufos [PMID 22847954]; valproic acid [PMID 29154799].